Immunosuppressive mechanisms of Tregs in AML microenvironment
Immunosuppressive cells in acute myeloid leukemia: mechanisms and therapeutic target. Mengnan Liu, et al. Front Immunol. 2025;16(NA). PMC12325080, F2

The immunosuppressive mechanisms of Tregs in AML microenvironment. CTLA-4 expressed by Tregs binds to CD80/86 on DCs, leading to inhibition of co-stimulation of Teffs, downregulation of CD80/86 on DCs, and elevated expression of IDO in DCs. By degrading tryptophan to kynurenines, IDO contributes to the induction of Tregs and the suppression of T-cell responses. Additionally, NRP1 prolongs the MHC-II molecule-dependent interactions between Tregs and DCs, which effectively restricts the recruitment of MHC-II peptides to immune synapses, ultimately inhibiting immune responses. Treg-derived IL-10 diminishes anti-leukemia immunity by suppressing the activity of Teffs. IL-35 released by Treg can suppress Teff functions and proliferation while also expanding a population of inducible Tregs. IL-10 and IL-35 also stimulate the proliferation of AML blasts. Additionally, Tregs can induce cell death in NK and Teff cells by utilizing granzyme and perforin. CD25, expressed on Tregs, allows for continuous uptake of IL-2, leading to the cytokine deprivation-induced apoptosis of Teff cells. Tregs express membrane surface enzymes CD39 and CD73, which can hydrolyze ATP to generate adenosine. Adenosine, in turn, inhibits cytokine production and proliferation of Teff cells, further contributing to the suppressive function of Tregs. In addition, the possible existence of TIGIT-PVR/PVRL2 and TIM3-Gal9 signaling pathways between Tregs and AML cells may contribute to a propensity for leukemia progression. Schematic figure was drawn by Figdraw (www.figdraw.com)

Candidate Homo sapiens genes, from OCR of the figure and alias matching: PVR, TIGIT, CD86, CD80, FOXP3, NRP1
